RING finger and CCCH-type zinc finger domain-containing protein
KEGG ortholog K15690
Symbol: RC3H

Diseases
- Familial hemophagocytic lymphohistiocytosis (H00109)

Functional classification
- KEGG Orthology (KO) > Brite Hierarchies > Protein families: genetic information processing > Transcription factors
- KEGG Orthology (KO) > Brite Hierarchies > Protein families: genetic information processing > Ubiquitin system
- Transcription factors > Eukaryotic type > Zinc finger > Cys3His zinc factors
- Ubiquitin system > Ubiquitin ligases (E3) > Single Ring-finger type E3 > Other single Ring-finger type E3

Genes in model organisms
- Homo sapiens (human): RC3H1, RC3H2
- Mus musculus (house mouse): Rc3h2, Rc3h1
- Drosophila melanogaster (fruit fly): roq
- Caenorhabditis elegans (nematode): rle-1
- Rattus norvegicus (rat): Rc3h2, Rc3h1
- Danio rerio (zebrafish): rc3h1b, rc3h2, rc3h1a

References
- Athanasopoulos V et al. The ROQUIN family of proteins localizes to stress granules via the ROQ domain and binds target mRNAs. FEBS J 277:2109-27 (2010) doi:10.1111/j.1742-4658.2010.07628.x
